Organism: Saccharomyces cerevisiae
Category: Metabolite Pathway / Metabolic

Reactions and transport
1. Water + Oxoglutaric acid + Acetyl-CoA => Coenzyme A + Hydrogen Ion + Homocitric acid; enzyme: Homocitrate synthase, cytosolic isozyme (LYS20); EC 2.3.3.14
2. Homocitric acid => cis-homoaconitate + Water; spontaneous
3. cis-homoaconitate => Water + (1R,2S)-homoisocitrate; enzyme: Homoaconitase, mitochondrial (LYS4); EC 4.2.1.36
4. (1R,2S)-homoisocitrate + NAD => NADH + Oxoadipic acid + Carbon dioxide; enzyme: Homoisocitrate dehydrogenase, mitochondrial (LYS12); EC 1.1.1.87
5. Oxoadipic acid + L-Glutamic acid => Oxoglutaric acid + Aminoadipic acid
6. Water + Oxoglutaric acid + Acetyl-CoA => Coenzyme A + Hydrogen Ion + Homocitric acid; enzyme: Homocitrate synthase, mitochondrial (LYS21); EC 2.3.3.14
7. Aminoadipic acid + holo-[LYS2 peptidyl-carrier-protein] + Adenosine triphosphate => Adenosine monophosphate + Pyrophosphate + L-2-aminoadipyl-[LYS2 peptidyl-carrier-protein]; enzyme: L-2-aminoadipate reductase (LYS2); EC 1.2.1.95
8. Hydrogen Ion + NADPH + L-2-aminoadipyl-[LYS2 peptidyl-carrier-protein] => NADP + holo-[LYS2 peptidyl-carrier-protein] + Allysine; enzyme: L-2-aminoadipate reductase (LYS2)
9. L-Glutamic acid + Hydrogen Ion + NADPH + Allysine => Water + Saccharopine + NADP; enzyme: Saccharopine dehydrogenase [NADP(+), L-glutamate-forming] (LYS9); EC 1.5.1.10
10. Water + Saccharopine + NAD => NADH + Oxoglutaric acid + Hydrogen Ion + L-Lysine; enzyme: Saccharopine dehydrogenase [NAD(+), L-lysine-forming] (LYS1); EC 1.5.1.7

Proteins
Homoisocitrate dehydrogenase, mitochondrial (LYS12, P40495); holo-[LYS2 peptidyl-carrier-protein]; L-2-aminoadipyl-[LYS2 peptidyl-carrier-protein]; Saccharopine dehydrogenase [NAD(+), L-lysine-forming] (LYS1, P38998); Homoaconitase, mitochondrial (LYS4, P49367); Homocitrate synthase, cytosolic isozyme (LYS20, P48570); Saccharopine dehydrogenase [NADP(+), L-glutamate-forming] (LYS9, P38999); L-2-aminoadipate reductase (LYS2, P07702); Homocitrate synthase, mitochondrial (LYS21, Q12122)

Metabolites
(1R,2S)-homoisocitrate; Acetyl-CoA; Adenosine monophosphate; Adenosine triphosphate; Allysine; Aminoadipic acid; Carbon dioxide; Coenzyme A; Homocitric acid; Hydrogen Ion; L-Glutamic acid; L-Lysine; NAD; NADH; NADP; NADPH; Oxoadipic acid; Oxoglutaric acid; Pyrophosphate; Saccharopine; Water; cis-homoaconitate

Summary
The biosynthesis of lysine starts with oxoglutaric acid interacting with acetyl-coa through a homocitrate synthase resulting in the release of homocitric acid. This reaction may happen in the cytosol or in the mitochondria. The homocitric acid spontaneously releases water an is transformed into cis-homoaconitate, The cis-homoaconitate reacts with homoaconitase resulting in the release of water and a homoisocitrate. Homoisocitrate reacts with a NAD dependent homoisocitrate dehydrogenase resulting in the release of a carbon dioxide, a NADH and a oxoadipic acid. These set of reactions happen in the mitochondria. Oxoadipic acid reacts with a glutamic acid resulting in the release of oxoglutaric acid and aminoadipic acid. The aminoadipic acid reacts with a holo-[LYS2 peptidyl-carrier-protein] through an ATP driven L-2-aminoadipate reductase resulting in the release of AMP, pyrophosphate and L-2-aminoadipyl-[lys2 peptidyl-carrier-protein]. This resulting element reacts with a NADPH dependent L-2-aminoadipate reductase resulting in the release of allysine. Allysine reacts with a glutamic acid through a NADPH dependent saccharopine dehydrogenase resulting in the release of water, NADP and saccharopine. Saccharopine reacts with a water molecule and a NAD dependent saccharopine dehydrogenase resulting in the release of oxoglutaric acid and L-lysine. This last reaction is reversible and leads to the degradation of lysine

References
PMID 10975256, PMID 10103047, PMID 10320345, PMID 8972577, PMID 9169867, PMID 24374639, PMID 8533471, PMID 9541534, PMID 9169870, PMID 4284830, PMID 2013406, PMID 3542721, PMID 1626431, PMID 9169873

Pathway: Lysine Metabolism (SMP0002337, PW002420)